Reaction: D-alanine (MNXM1105731) + UDP-N-acetyl-alpha-D-muramoyl-L-alanyl-gamma-D-glutamyl-meso-2,6-diaminopimelate (MNXM1446) = UDP-N-acetylmuramoyl-L-alanyl-D-gamma-glutamyl-meso-2,6-diaminopimelate-D-alanine (MNXM147329) + H2O (WATER)
Mass and charge balanced.
Compounds:
- D-alanine (MNXM1105731; chebi:57416), C3H7NO2, charge 0, SMILES C[C@@H]([NH3+])C(=O)[O-]
- UDP-N-acetyl-alpha-D-muramoyl-L-alanyl-gamma-D-glutamyl-meso-2,6-diaminopimelate (MNXM1446; chebi:83905), C35H51N7O26P2, charge -4, SMILES CC(=O)N[C@H]1[C@@H](OP(=O)([O-])OP(=O)([O-])OC[C@H]2O[C@@H](N3C=CC(=O)NC3=O)[C@H](O)[C@@H]2O)O[C@H](CO)[C@@H](O)[C@@H]1O[C@H](C)C(=O)N[C@@H](C)C(=O)N[C@H](CCC(=O)N[C@@H](CCC[C@@H]([NH3+])C(=O)[O-])C(=O)[O-])C(=O)[O-]
- UDP-N-acetylmuramoyl-L-alanyl-D-gamma-glutamyl-meso-2,6-diaminopimelate-D-alanine (MNXM147329; biggM:um4p), C38H56N8O27P2, charge -4, SMILES CC(=O)NC1C(OP(=O)([O-])OP(=O)([O-])OCC2OC(N3C=CC(=O)NC3=O)C(O)C2O)OC(CO)C(O)C1OC(C)C(=O)NC(C)C(=O)NC(CCC(=O)NC(CCCC(NC(=O)C(C)[NH3+])C(=O)[O-])C(=O)[O-])C(=O)[O-]
- H2O (WATER; mnx:WATER), H2O, charge 0, SMILES [H]O[H]

The same reaction in each source database:
- BiGG: D-Alanine + UDP-N-acetylmuramoyl-L-alanyl-D-gamma-glutamyl-meso-2,6-diaminopimelate = H2O H2O + UDP-N-acetylmuramoyl-L-alanyl-D-gamma-glutamyl-meso-2,6-diaminopimelate-D-alanine
- ModelSEED: H2O + UDP-N-acetylmuramoyl-L-alanyl-D-gamma-glutamyl-meso-2,6-diaminopimelate-D-alanine = D-Alanine + UDP-N-acetylmuramoyl-L-alanyl-D-gamma-glutamyl-meso-2-6-diaminopimelate

Names: UDP-N-acetylmuramoyl-L-alanyl-D-gamma-glutamyl-meso-2,6-diaminopimelate-D-alanine L,D-carboxypeptidase; UM4PCP

Source identifiers: BiGG UM4PCP, ModelSEED rxn09359
MetaNetX MNXR105116
